ADM2 (gene ADM2, UniProt Q7Z4H4, HMDBP08105, locus 22q13.33); also called AM2, Adrenomedullin-2, IMDL, IMDS, Intermedin, Intermedin-long, Intermedin-short

Organism: Homo sapiens
Location: Secreted
General function: Involved in hormone activity
Specific function: IMDL and IMDS may play a role as physiological regulators of gastrointestinal, cardiovascular bioactivities mediated by the CALCRL/RAMPs receptor complexes. Activates the cAMP-dependent pathway
Domains: Calc_CGRP_IAPP (PF00214)

Associated metabolites
Cyclic AMP

Gene Ontology
Component: extracellular region
Function: hormone activity; binding; protein binding; receptor binding

References
PMID 10591208, PMID 14615490, PMID 14706825, PMID 16359754